One subsystem of Published model iRS1563, a genome-scale metabolic model of Zea mays: 10 reactions and 11 genes.
The model file names no subsystems; reactions are grouped by the subsystem or pathway that their identifiers have in BiGG, VMH, KEGG or MetaCyc, so a group may be only a fragment of its pathway.

reaction | equation | compartment | EC | gene rule | PMID
rxn07729 | NADPH + Oxygen + H+ + Caffeine <-> H2O + NADP+ + Formaldehyde + 1,7-Dimethylxanthine | cytoplasm | - | GRMZM2G454425 | -
rxn07749 | NADH + Oxygen + H+ + 1,7-Dimethylxanthine <-> H2O + NAD+ + Formaldehyde + 1-Methylxanthine | cytoplasm | - | GRMZM2G062029 or (GRMZM2G062029 and GRMZM2G062029) | -
1-methylxanthine:oxygen oxidoreductase | H2O + Oxygen + 1-Methylxanthine -> H2O2 + 1-Methyluric acid | cytoplasm | - | (LOC100285945 [GRMZM2G132903] and LOC100285945 [GRMZM2G132903]) or LOC100283153 [GRMZM2G033491] or LOC100284299 [GRMZM2G094655] | -
rxn07733 | 1,7-Dimethylxanthine <-> 1-Methylxanthine | cytoplasm | - | LOC100191764 [GRMZM2G053554] | -
1,7-dimethylxanthine:oxygen oxidoreductase | H2O + Oxygen + 1,7-Dimethylxanthine -> H2O2 + 1,7-Dimethyluric acid | cytoplasm | - | LOC100502295 [GRMZM2G160925] and GRMZM2G079477 | -
3,7-dimethylxanthine:oxygen oxidoreductase | H2O + Oxygen + Theobromine -> H2O2 + 3,7-Dimethyluric acid | cytoplasm | - | LOC100501865 [GRMZM2G133121] | -
7-methylxanthine:oxygen oxidoreductase | H2O + Oxygen + 7-Methylxanthine -> H2O2 + 7-Methyluric acid | cytoplasm | - | GRMZM2G042269 | -
rxn07770 | Oxygen + Caffeine <-> H2O + 1,3,7-Trimethyluric acid | cytoplasm | - | LOC100276369 [GRMZM2G067265] | -
R07981 | 2 H2O + 3 Oxygen + 2 H+ + 2 1,3,7-Trimethyluric acid -> 2 CO2 + 2 H2O2 + 2 3,6,8-Trimethylallantoin | cytoplasm | - | (LOC100285945 [GRMZM2G132903] and LOC100285945 [GRMZM2G132903]) or LOC100283153 [GRMZM2G033491] or LOC100284299 [GRMZM2G094655] | -
S-adenosyl-L-methionine:1,7-dimethylxanthine N3-methyltransferase | S-Adenosyl-L-homocysteine + Caffeine -> S-Adenosyl-L-methionine + 1,7-Dimethylxanthine | cytoplasm | - | - | -

Genes: GRMZM2G454425, LOC100285945, LOC100283153, LOC100284299, LOC100191764, GRMZM2G062029, LOC100502295, GRMZM2G079477, LOC100501865, GRMZM2G042269, LOC100276369

Subsystem: Caffeine metabolism